Curated model of A. baumannii ATCC 19606 (BioModels MODEL2406250008): c11:0)
Organism: Acinetobacter baumannii ATCC 19606 = CIP 70.34 = JCM 6841
1 reaction and 8 genes.

- Propanoyl-[acyl-carrier protein] + 4 Malonyl-[acyl-carrier protein] + 8 NADPH => 8 NADP+ + Undecanoyl-[acyl-carrier protein] + 4 CO2 + 4 Acyl-carrier protein in the cytoplasm. synthesis of undecanoyl-[acyl-carrier protein] (EC 1.1.1.100, 1.3.1.9, 2.3.1.41, 2.3.1.180, 4.2.1.-), encoded by PROKKA_03462 and PROKKA_00604 and (PROKKA_03267 or PROKKA_02588 or PROKKA_02772 or PROKKA_00377) and PROKKA_00091 and PROKKA_02657.

Genes: PROKKA_03462, PROKKA_00604, PROKKA_03267, PROKKA_02588, PROKKA_02772, PROKKA_00377, PROKKA_00091, PROKKA_02657